Co-chaperone-SP-2Fe2S-Complex (cpd36563) in ModelSEED biochemistry

Synonyms: a [co-chaperone]-[scaffold protein-(2Fe-2S)] complex

MetaCyc Co-chaperone-SP-2Fe2S-Complex

Formed in:
- FeS-Cluster-Co-Chaperones + CD-SP-2Fe2S-Complex <=> L-Cysteine-Desulfurases + Co-chaperone-SP-2Fe2S-Complex (rxn42960)
Consumed in:
- Co-chaperone-SP-2Fe2S-Complex + FeS-Cluster-Chaperones-ATP <=> (nothing) (rxn41530)